Rhox2a (MGI:MGI:1922449)
GO-CAM causal activity model. Organism: Mus musculus.

Annotated activities:
- Rhox2a acts causally upstream of or within negative regulation of transcription by RNA polymerase II [direct assay: PMID 18077458]
Other statements:
- Rhox2a has no recorded location [no data found: GO_REF:0000015]